Reaction class: C1b-C1y:*-O7x:C1c+C5a-C1y+C1c; C5a-C1c:*-*:C1b+C6a+O5a-C1y+C6a+O1a; O6a-O7x:*-C1y:C6a-C7x
KEGG reaction class RC03287 (atom-type changes at the reaction centre, the different atoms and the matched atoms)

## Substrate-product pairs
* 5-Dehydro-4-deoxy-D-glucarate / D-Galactaro-1,4-lactone
* 5-Dehydro-4-deoxy-D-glucarate / D-Glucaro-1,4-lactone

## Reactions
* D-Galactaro-1,4-lactone <=> 5-Dehydro-4-deoxy-D-glucarate (R10847)
* D-Glucaro-1,4-lactone <=> 5-Dehydro-4-deoxy-D-glucarate (R11083)

## Pathways
* Ascorbate and aldarate metabolism (rn00053)
* Metabolic pathways (rn01100)

## Orthologs
* D-galactarolactone cycloisomerase [EC:5.5.1.27] (K18983)
